abscisic acid biosynthetic gene cluster from Leptosphaeria maculans JN3 (MIBiG BGC0001899)

Organism: Leptosphaeria maculans JN3 (NCBI taxon 985895)
Biosynthetic class: PKS
Locus: FP929136.1, positions 752399-807208
Annotation: completeness unknown, quality questionable.

Compounds
- abscisic acid: C15H20O4, 264.1362 Da; SMILES CC1=CC(=O)CC(C1(/C=C/C(=C\C(=O)O)/C)O)(C)C; database ids pubchem:5375199

Genes, in cluster order
- LEMA_P087700.1 (CBX99531.1): similar to cytochrome P450. predicted role: biosynthetic, additional; domains p450
- LEMA_P087710.1 (CBX99532.1): similar to transferase family protein. predicted role: biosynthetic, additional; domains Transferase
- LEMA_P087720.1 (CBX99533.1): similar to trichothecene C-15 hydroxylase. predicted role: biosynthetic, additional; domains p450
- LEMA_P087730.1 (CBX99534.1): similar to polyketide synthase. predicted role: biosynthetic; domain order PKS_KS(Iterative-KS) - PKS_AT - PKS_DH - cMT - PKS_ER - PKS_KR - PKS_PP
- LEMA_uP087740.1 (CBX99535.1): predicted protein
- LEMA_P087750.1 (CBX99536.1): hypothetical protein. predicted role: biosynthetic, additional; domains p450
- LEMA_P087760.1 (CBX99537.1): hypothetical protein
- LEMA_P087770.1 (CBX99538.1): similar to fungal specific transcription factor domain protein

References: PMID 31034868